Butylated Hydroxyanisole
Rattus norvegicus, Comparative Toxicogenomics Database, MeSH D002083

Butylated Hydroxyanisole results in increased expression of protein:
- Gsta3, Gsta5, Gstm3, Gstp1, Gstt1 (PMID 9794803)
- Aurkb, Cbx5, Cdk1, Mki67 (PMID 23535288)
- Alpl, Got1, Gpt (PMID 37045926)
- Nfe2l2, Sod3 (PMID 23027624)
- Akr7a3 (PMID 8198522)

Butylated Hydroxyanisole results in increased expression of mRNA:
- Nfkb1, Tlr2, Tlr4, Tnf (PMID 37045926)
- Gstt1 (PMID 9794803)
- Lhcgr (PMID 27388148)
- Sod3 (PMID 23027624)

Butylated Hydroxyanisole results in decreased expression of protein:
- Hsd17b3, Srd5a1 (PMID 27388148)
- Mki67 (PMID 23535288)
- Sod1 (PMID 37045926)

Butylated Hydroxyanisole results in decreased activity of protein:
- Cyp17a1, Hsd3b1 (PMID 27388148)

Butylated Hydroxyanisole results in decreased expression of mRNA:
- Hsd17b3, Srd5a1 (PMID 27388148)

Butylated Hydroxyanisole results in increased activity of protein:
- Nqo1 (PMID 16045903)
- Sod3 (PMID 23027624)

Interactions in context:
- Butylated Hydroxyanisole inhibits the reaction [Cadmium Chloride affects the localization of ACO1 protein] (PMID 25106854)
- Butylated Hydroxyanisole inhibits the reaction [Estradiol results in increased activity of CAT protein] (PMID 19526586)
- Butylated Hydroxyanisole inhibits the reaction [tetrabromobisphenol A results in decreased activity of CAT protein] (PMID 27718046)
- Butylated Hydroxyanisole promotes the reaction [GSTA5 protein affects the metabolism of aflatoxin B1-2,3-oxide] (PMID 8198522)
- Butylated Hydroxyanisole results in increased expression of and results in increased activity of GSTA5 protein (PMID 8198522)
- zinc chloride inhibits the reaction [Butylated Hydroxyanisole results in increased secretion of HEXB protein] (PMID 15272608)
- [Food Preservatives results in increased abundance of Butylated Hydroxyanisole] which results in increased expression of IFNG mRNA (PMID 32179172)
- [Food Preservatives results in increased abundance of Butylated Hydroxyanisole] which results in increased expression of IL10 mRNA (PMID 32179172)
- [Food Preservatives results in increased abundance of Butylated Hydroxyanisole] which results in increased expression of IL1B mRNA (PMID 32179172)
- [Food Preservatives results in increased abundance of Butylated Hydroxyanisole] which results in increased expression of IL6 mRNA (PMID 32179172)
- Butylated Hydroxyanisole inhibits the reaction [Methylnitrosourea results in increased activity of MAPK8 protein] (PMID 18593901)
- Butylated Hydroxyanisole inhibits the reaction [Estradiol inhibits the reaction [NFE2L2 protein binds to SOD3 promoter]] (PMID 23027624)
- Butylated Hydroxyanisole inhibits the reaction [Estradiol results in decreased activity of SOD3 protein] (PMID 23027624)
- Butylated Hydroxyanisole inhibits the reaction [Estradiol results in decreased expression of SOD3 mRNA] (PMID 23027624)
- Butylated Hydroxyanisole inhibits the reaction [Estradiol results in decreased expression of SOD3 protein] (PMID 23027624)
- [Food Preservatives results in increased abundance of Butylated Hydroxyanisole] which results in increased expression of TNF mRNA (PMID 32179172)
- Butylated Hydroxyanisole inhibits the reaction [Methylnitrosourea results in increased phosphorylation of TP53 protein] (PMID 18593901)

Effects on cell and tissue processes:
- Butylated Hydroxyanisole inhibits the reaction [8-Bromo Cyclic Adenosine Monophosphate results in increased androgen biosynthetic process], in Testis (PMID 27388148)
- Butylated Hydroxyanisole inhibits the reaction [Androstenedione results in increased androgen biosynthetic process], in Testis (PMID 27388148)
- Butylated Hydroxyanisole inhibits the reaction [Luteinizing Hormone results in increased androgen biosynthetic process], in Testis (PMID 27388148)
- Butylated Hydroxyanisole inhibits the reaction [Pregnenolone results in increased androgen biosynthetic process], in Testis (PMID 27388148)
- Butylated Hydroxyanisole inhibits the reaction [Progesterone results in increased androgen biosynthetic process], in Testis (PMID 27388148)
- Butylated Hydroxyanisole promotes the reaction [tetrabromobisphenol A affects calcium ion homeostasis], in Cerebellum, Neurons, Cells, Cultured (PMID 27718046)
- [bastadin 12 co-treated with Dizocilpine Maleate co-treated with Ryanodine] promotes the reaction [Butylated Hydroxyanisole inhibits the reaction [tetrabromobisphenol A results in increased cell death]], in Cerebellum, Neurons, Cells, Cultured (PMID 27718046)
- Butylated Hydroxyanisole inhibits the reaction [butaprost results in increased cell death], in Microglia, Cells, Cultured (PMID 25715797)
- Butylated Hydroxyanisole inhibits the reaction [[Lipopolysaccharides co-treated with IL13 protein] results in increased cell death], in Microglia, Cells, Cultured (PMID 25715797)
- Butylated Hydroxyanisole inhibits the reaction [tetrabromobisphenol A results in increased cell death], in Cerebellum, Neurons, Cells, Cultured (PMID 27718046)
- [bastadin 12 co-treated with Dizocilpine Maleate co-treated with Ryanodine] promotes the reaction [Butylated Hydroxyanisole inhibits the reaction [tetrabromobisphenol A results in decreased cell population proliferation]], in Cerebellum, Neurons, Cells, Cultured (PMID 27718046)
- Butylated Hydroxyanisole inhibits the reaction [tetrabromobisphenol A results in decreased cell population proliferation], in Cerebellum, Neurons, Cells, Cultured (PMID 27718046)
- Butylated Hydroxyanisole inhibits the reaction [Estradiol results in increased cellular response to DNA damage stimulus], in Mammary Glands, Animal (PMID 23027624)
- Butylated Hydroxyanisole inhibits the reaction [Estradiol results in increased cellular response to DNA damage stimulus], in Mammary Glands, Animal, Cell Line, Tumor (PMID 23027624)
- Butylated Hydroxyanisole inhibits the reaction [tetrabromobisphenol A results in decreased cellular zinc ion homeostasis], in Cerebellar Cortex, Neurons, Cells, Cultured (PMID 28919410)
- Butylated Hydroxyanisole inhibits the reaction [tetrabromobisphenol A results in decreased glutathione biosynthetic process], in Cerebellum, Neurons, Cells, Cultured (PMID 27718046)
- Butylated Hydroxyanisole results in increased glutathione transferase activity, in Liver (PMID 9794803)
- [Butylated Hydroxyanisole results in increased glutathione transferase activity] which results in increased abundance of 1-chloro-2,4-dinitrobenzene-glutathione conjugate, in Liver (PMID 9794803)
- [Butylated Hydroxyanisole results in increased glutathione transferase activity] which results in increased metabolism of Ethylene Dibromide, in Liver (PMID 9794803)
- [Butylated Hydroxyanisole results in increased glutathione transferase activity] which results in increased metabolism of Methylene Chloride, in Liver (PMID 9794803)
- Butylated Hydroxyanisole results in increased leukocyte migration involved in inflammatory response, in Liver (PMID 29981020)
- Butylated Hydroxyanisole inhibits the reaction [Benzo(a)pyrene results in increased lipid oxidation], in Hippocampus (PMID 25242404)
- Butylated Hydroxyanisole inhibits the reaction [[Benzo(a)pyrene results in increased lipid oxidation] which results in increased abundance of Malondialdehyde], in Hippocampus (PMID 25242404)
- Butylated Hydroxyanisole inhibits the reaction [Endrin results in increased membrane lipid catabolic process] (PMID 2353831)
- Butylated Hydroxyanisole inhibits the reaction [tert-Butylhydroperoxide results in increased membrane lipid catabolic process], in Microsomes, Liver (PMID 9303565)
- Butylated Hydroxyanisole inhibits the reaction [Tetrachlorodibenzodioxin results in increased membrane lipid catabolic process] (PMID 6506766)
- Butylated Hydroxyanisole results in increased necrotic cell death, in Liver (PMID 29981020)
- Butylated Hydroxyanisole results in increased necrotic cell death, in Kidney (PMID 29981020)
- [Food Preservatives results in increased abundance of Butylated Hydroxyanisole] which results in increased negative regulation of humoral immune response mediated by circulating immunoglobulin, in Serum (PMID 32179172)
- [Food Preservatives results in increased abundance of Butylated Hydroxyanisole] which results in increased negative regulation of innate immune response, in Serum (PMID 32179172)
- [Food Preservatives results in increased abundance of Butylated Hydroxyanisole] which results in increased negative regulation of lysozyme activity, in Serum (PMID 32179172)
- [Food Preservatives results in increased abundance of Butylated Hydroxyanisole] which results in increased negative regulation of phagocytosis, in Serum, Neutrophils (PMID 32179172)
- Butylated Hydroxyanisole inhibits the reaction [Benzo(a)pyrene results in decreased positive regulation of calcium-dependent ATPase activity], in Hippocampus (PMID 25242404)
- Butylated Hydroxyanisole affects positive regulation of cell population proliferation, in Stomach, Epithelial Cells (PMID 23535288)
- Butylated Hydroxyanisole inhibits the reaction [Benzo(a)pyrene results in increased positive regulation of cytosolic calcium ion concentration], in Hippocampus, Synaptosomes (PMID 25242404)
- Butylated Hydroxyanisole results in increased positive regulation of inflammatory response, in Liver, Portal System (PMID 37045926)
- [[Food Preservatives results in increased abundance of Butylated Hydroxyanisole] which results in increased positive regulation of interleukin-4 production] which results in increased secretion of IL4 protein, in Serum (PMID 32179172)
- Butylated Hydroxyanisole results in increased positive regulation of monocyte extravasation, in Liver, Portal System (PMID 37045926)
- Butylated Hydroxyanisole inhibits the reaction [Benzo(a)pyrene results in decreased positive regulation of P-type sodium:potassium-exchanging transporter activity], in Hippocampus (PMID 25242404)
- Butylated Hydroxyanisole inhibits the reaction [Benzo(a)pyrene results in decreased positive regulation of superoxide dismutase activity], in Hippocampus (PMID 25242404)
- Butylated Hydroxyanisole inhibits the reaction [tetrabromobisphenol A results in increased reactive oxygen species biosynthetic process], in Cerebellum, Neurons, Cells, Cultured (PMID 27718046)
- Butylated Hydroxyanisole inhibits the reaction [Cadmium Chloride results in increased reactive oxygen species metabolic process], in Mesangial Cells, Cells, Cultured (PMID 25106854)
- Butylated Hydroxyanisole inhibits the reaction [tert-Butylhydroperoxide results in increased response to oxidative stress], in Testis (PMID 12423650)
- Butylated Hydroxyanisole inhibits the reaction [8-Bromo Cyclic Adenosine Monophosphate results in increased testosterone biosynthetic process], in Testis (PMID 27388148)
- Butylated Hydroxyanisole inhibits the reaction [Pregnenolone results in increased testosterone biosynthetic process], in Testis (PMID 27388148)
